Asymmetric Synthesis of Amines via Nickel-Catalyzed Enantioconvergent Substitution Reactions
The Asymmetric Synthesis of Amines via Nickel-Catalyzed Enantioconvergent Substitution Reactions. Ze-Peng Yang, et al. J Am Chem Soc. ;143(7):2930-2937. PMC8336453, F3

Nickel-catalyzed enantioconvergent substitution reactions: Mechanism. (A) Outline of a possible pathway. (B) ESI–MS data for the coupling illustrated in . (C) TEMPO adduct of the electrophile (). X = halide (an inner- or an outer-sphere ligand).
